L-tryptophan biosynthesis in Helicobacter pylori (strain Shi470)

Class: Amino-acid biosynthesis

Sub-pathway: L-tryptophan from chorismate
Step 2 of 5: Anthranilate phosphoribosyltransferase, gene trpD (HPSH_06630), UniProt B2UV44, EC 2.4.2.18
  N-(5-phospho-beta-D-ribosyl)anthranilate + diphosphate = 5-phospho-alpha-D-ribose 1-diphosphate + anthranilate [RHEA:11768]
  Cofactors: Mg(2+)
  Evidence for the pathway: by sequence model
Step 5 of 5: Tryptophan synthase alpha chain, gene trpA (HPSH_06615), UniProt B2UV41, EC 4.2.1.20
  (1S,2R)-1-C-(indol-3-yl)glycerol 3-phosphate + L-serine = D-glyceraldehyde 3-phosphate + L-tryptophan + H2O [RHEA:10532]
  Evidence for the pathway: by sequence model
